bisphenol A
Microtus agrestis, Comparative Toxicogenomics Database, MeSH C006780

Bisphenol A results in increased expression of protein:
- GHRL (PMID 12030774)

Bisphenol A results in decreased expression of protein:
- LEP (PMID 12030774)

Effects on cell and tissue processes:
- bisphenol A results in decreased glutathione transferase activity, in Liver (PMID 12030774)
